Possible Homo sapiens genes, matched automatically to the figure's text: CD14, MYD88, TRAF6, IL1B, IRF3

Caption: TLR1, TLR2, TLR4, TLR5, and TLR6 are expressed at the cell surface for extracellular ligand recognition whereas TLR3, TLR7, and TLR9 are localized in the endosomal compartment for the recognition of pathogen nucleic acid motifs. All TLRs, with the exception of TLR3, recruit MyD88, while TLR1, TLR2, TLR4 and TLR6 recruit the additional adaptors CD14 and TIRAP, the latter of which links the TIR domain with MyD88. In the MyD88-dependent pathway, MyD88 recruits the IRAK family of proteins which leads to I-κB phosphorylation, resulting in the release and nuclear translocation of NF-κB, which influences the expression of numerous inflammatory genes. TLR3 ligands initiate the TRIF-dependent pathway, whereas TLR4 can signal via either MyD88-dependent or TRIF-dependent pathways requiring the additional linker adaptor TRAM, which links the TIR domain of TLR4 with TRIF. In the TRIF-dependent pathway, TRIF interacts with TRAF3 to activate IRF3 and IRF7 and initiate type I interferon production. Alternatively, TRIF can also bind to RIP1 and TRAF6 and activate NF-κB and MAPK for late-phase (i.e. 24 h) induction of inflammatory gene expression.
Paper: Toll-like receptors in health and disease in the brain: mechanisms and therapeutic potential. Mark L. Hanke, et al. Clin Sci (Lond). ;121(9):367-387. PMC4231819, F1
Pathway figure: Toll-like receptors in health and disease in the brain: mechanisms and therapeutic potential
